Kinetic measurements of one enzymatic reaction
Mus musculus: enzyme, Slc26a6 (Q8CIW6). Source: Specificity of anion exchange mediated by mouse Slc26a6 (PMID 12119287).
  - forward direction; rate law Michaelis-Menten; recombinant; pH 7.5, 22 °C; concentration(Oxalate) 0 to 0.0004 M, Km(Oxalate) 0.000314 M

Reaction: Oxalate <-> Oxalate (SABIO-RK)